4-amino-4-deoxy-beta-L-arabinose-lipid A biosynthesis in Pectobacterium atrosepticum (strain SCRI 1043 / ATCC BAA-672) (Erwinia carotovora subsp. atroseptica)

Class: Lipopolysaccharide metabolism

Member: Undecaprenyl phosphate-alpha-4-amino-4-deoxy-L-arabinose arabinosyl transferase, gene arnT (ECA3142), UniProt Q6D2F3, EC 2.4.2.43
  4-amino-4-deoxy-alpha-L-arabinopyranosyl di-trans,octa-cis-undecaprenyl phosphate + lipid IVA = lipid IIA + di-trans,octa-cis-undecaprenyl phosphate.
  Location: Cell inner membrane; Multi-pass membrane protein
  Evidence for the pathway: by sequence model
